Set: COTYLEDON_PRIMORDIUM
Species: Arabidopsis thaliana
Database: PlantGSEA
Description: PO:0000015 cotyledon primordium
Authors: TAIR workers
Collection: PO

Genes (12):
TEL1, CYCD3;1, WAG1, YAB2, KAN, ENP, WOX1, STY1, PID, WAG2, JAG, PRS
